Complex: Respiratory chain complex I, mitochondrial
Organism: Mus musculus
Source: CORUM 5.0

Subunits:
1. Mtnd1
2. Mtnd4
3. Ndufa10
4. Ndufa12
5. Ndufa13
6. Ndufa2
7. Ndufa3
8. Ndufa4
9. Ndufa5
10. Ndufa6
11. Ndufa7
12. Ndufa8
13. Ndufa9
14. Ndufab1
15. Ndufb10
16. Ndufb11
17. Ndufb3
18. Ndufb4
19. Ndufb5
20. Ndufb6
21. Ndufb7
22. Ndufb8
23. Ndufb9
24. Ndufc2
25. Ndufs1
26. Ndufs2
27. Ndufs3
28. Ndufs4
29. Ndufs5
30. Ndufs6
31. Ndufs7
32. Ndufs8
33. Ndufv1
34. Ndufv2
35. Ndufv3
36. mt-Nd2
37. mt-Nd5